Glycerophospholipid metabolism in Staphylococcus aureus (strain Mu3 / ATCC 700698)

Class: Membrane lipid metabolism

Member: Glycerol-3-phosphate dehydrogenase [NAD(P)+], gene gpsA (SAHV_1462), UniProt A7X2I0, EC 1.1.1.94
  dihydroxyacetone phosphate + NADH + H(+) => sn-glycerol 3-phosphate + NAD(+) [RHEA:11092]
  dihydroxyacetone phosphate + NADPH + H(+) => sn-glycerol 3-phosphate + NADP(+) [RHEA:11096]
  Location: Cytoplasm
  Evidence for the pathway: by sequence model
Member: Heptaprenylglyceryl phosphate synthase, gene pcrB (SAHV_1891), UniProt A7X435, EC 2.5.1.n9
  sn-glycerol 1-phosphate + all-trans-heptaprenyl diphosphate = 3-heptaprenyl-sn-glycero-1-phosphate + diphosphate [RHEA:33495]
  Cofactors: Mg(2+)
  Evidence for the pathway: by sequence model
